An enzyme class
Reactions measured:
- H+ + NADPH + O2 + 3alpha,7alpha-Dihydroxy-5beta-cholestane <-> H2O + NADP+ + 3alpha,7alpha,26-Trihydroxy-5beta-cholestane
- H+ + NADPH + O2 + 3alpha,7alpha,12alpha-Trihydroxy-5beta-cholestane <-> H2O + NADP+ + 3alpha,7alpha,12alpha,26-Tetrahydroxy-5beta-cholestane
- H+ + NADPH + O2 + 3alpha-O-Succinyl-5beta-cholestane-7alpha,12alpha-diol <-> H2O + NADP+ + 3alpha-O-Succinyl-5beta-cholestane-7alpha,12alpha,26-triol
- H+ + NADPH + O2 + 5beta-Cholestane-3alpha-ol <-> H2O + NADP+ + 5beta-Cholestane-3alpha,26-diol
- H+ + NADPH + O2 + Vitamin D3 <-> H2O + NADP+ + Calcidiol
- H+ + NADPH + O2 + 1alpha-Hydroxyvitamin D3 <-> H2O + NADP+ + Calcitriol
- H+ + NADPH + O2 + 1-alpha-Hydroxyvitamin D2 <-> H2O + NADP+ + 1-alpha, 25-Dihydroxyvitamin D2
- H+ + NADPH + O2 + Calcidiol <-> H2O + NADP+ + Dihydroxyvitamin D3

EC 1.14.15.15, cholestanetriol 26-monooxygenase (SABIO-RK enzyme)
Other names: 5beta-cholestane-3alpha,7alpha,12alpha-triol,NADPH:oxygen oxidoreductase (26-hydroxylating); 5beta-cholestane-3alpha,7alpha,12alpha-triol 26-hydroxylase; 5beta-cholestane-3alpha,7alpha,12alpha-triol hydroxylase; cholestanetriol 26-hydroxylase; sterol 27-hydroxylase; sterol 26-hydroxylase; cholesterol 27-hydroxylase; CYP27A; CYP27A1; cytochrome P450 27A1'
Class: Oxidoreductases > Acting on paired donors with incorporation of molecular oxygen > With a reduced iron-sulfur protein as one donor, and incorporation of one atom of oxygen